allantoinase
Rhea reaction RHEA:17029

Enzyme classification: EC 3.5.2.5, allantoinase
Equation: (S)-allantoin + H2O = allantoate + H(+)
Left side:
- (S)-allantoin [(S)-(+)-allantoin]: CHEBI:15678; formula C4H6N4O3, charge 0; SMILES NC(=O)N[C@H]1NC(=O)NC1=O
- H2O [water]: CHEBI:15377; formula H2O, charge 0; SMILES O
Right side:
- allantoate: CHEBI:17536; formula C4H7N4O4, charge -1; SMILES NC(=O)NC(NC(N)=O)C(=O)[O-]
- H(+) [hydron]: CHEBI:15378; formula H, charge 1; SMILES [H+]
Reaction SMILES (left to right): NC(=O)N[C@H]1NC(=O)NC1=O.[H]O[H]>>NC(=O)NC(NC(N)=O)C(=O)[O-].[H+]
Status: approved, chemically balanced.
Gene Ontology function: GO:0004038 allantoinase activity
Cross-references: EcoCyc ALLANTOINASE-RXN; MetaCyc ALLANTOINASE-RXN; KEGG R02425
Specific form of: allantoin + H2O = allantoate + H(+) (RHEA:30819)

Enzymes curated in Swiss-Prot (50 proteins, 49 organisms):
- Arabidopsis thaliana (Mouse-ear cress): ALN, Allantoinase (Q94AP0; experimental; PMID:23940254)
- Escherichia coli (strain K12): allB, Allantoinase (P77671; experimental; PMID:11092864)
- Aquarana catesbeiana (American bullfrog) (Rana catesbeiana): ALN, Allantoinase, mitochondrial (P40757)
- Bacillus licheniformis (strain ATCC 14580 / DSM 13 / JCM 2505 / CCUG 7422 / NBRC 12200 / NCIMB 9375 / NCTC 10341 / NRRL NRS-1264 / Gibson 46): allB, Allantoinase (Q65LN0; by sequence model)
- Bacillus subtilis (strain 168): allB, Allantoinase (O32137; by sequence model)
- Bacillus velezensis (strain DSM 23117 / BGSC 10A6 / LMG 26770 / FZB42) (Bacillus amyloliquefaciens subsp. plantarum): allB, Allantoinase (A7Z8F5; by sequence model)
- Deinococcus geothermalis (strain DSM 11300 / CIP 105573 / AG-3a): allB, Allantoinase (Q1J391; by sequence model)
- Deinococcus radiodurans (strain ATCC 13939 / DSM 20539 / JCM 16871 / CCUG 27074 / LMG 4051 / NBRC 15346 / NCIMB 9279 / VKM B-1422 / R1): allB, Allantoinase (Q9RV76; by sequence model)
- Desulfitobacterium hafniense (strain DSM 10664 / DCB-2): allB, Allantoinase (B8G120; by sequence model)
- Desulfitobacterium hafniense (strain Y51): allB, Allantoinase (Q24PT9; by sequence model)
- Dictyostelium discoideum (Social amoeba): allB1, Probable allantoinase 1 (Q54SV3); allB2, Probable allantoinase 2 (Q55C91)
- Enterococcus faecalis (strain ATCC 700802 / V583): allB, Allantoinase (Q82ZQ1; by sequence model)
- Escherichia coli (strain 55989 / EAEC): allB, Allantoinase (B7L7D8; by sequence model)
- Escherichia coli (strain ATCC 8739 / DSM 1576 / NBRC 3972 / NCIMB 8545 / WDCM 00012 / Crooks): allB, Allantoinase (B1IZ89; by sequence model)
- Escherichia coli (strain K12 / DH10B): allB, Allantoinase (B1XGB0; by sequence model)
- Escherichia coli (strain K12 / MC4100 / BW2952): allB, Allantoinase (C4ZUW1; by sequence model)
- Escherichia coli (strain SE11): allB, Allantoinase (B6I0G2; by sequence model)
- Escherichia coli (strain SMS-3-5 / SECEC): allB, Allantoinase (B1LKD0; by sequence model)
- Escherichia coli (strain UTI89 / UPEC): allB, Allantoinase (Q1RF23; by sequence model)
- Escherichia coli O127:H6 (strain E2348/69 / EPEC): allB, Allantoinase (B7UKI9; by sequence model)
- Escherichia coli O139:H28 (strain E24377A / ETEC): allB, Allantoinase (A7ZIR8; by sequence model)
- Escherichia coli O17:K52:H18 (strain UMN026 / ExPEC): allB, Allantoinase (B7N966; by sequence model)
- Escherichia coli O1:K1 / APEC: allB, Allantoinase (A1A8H7; by sequence model)
- Escherichia coli O45:K1 (strain S88 / ExPEC): allB, Allantoinase (B7ME34; by sequence model)
- Escherichia coli O6:H1 (strain CFT073 / ATCC 700928 / UPEC): allB, Allantoinase (Q8FK60; by sequence model)
- Escherichia coli O6:K15:H31 (strain 536 / UPEC): allB, Allantoinase (Q0TKD0; by sequence model)
- Escherichia coli O8 (strain IAI1): allB, Allantoinase (B7M4L5; by sequence model)
- Escherichia coli O81 (strain ED1a): allB, Allantoinase (B7MQM2; by sequence model)
- Escherichia coli O9:H4 (strain HS): allB, Allantoinase (A7ZXG5; by sequence model)
- Halalkalibacterium halodurans (strain ATCC BAA-125 / DSM 18197 / FERM 7344 / JCM 9153 / C-125) (Bacillus halodurans): allB, Allantoinase (Q9KAH8; by sequence model)
- Oryza sativa subsp. japonica (Rice): ALN, Probable allantoinase (B9FDB8)
- Rubrobacter xylanophilus (strain DSM 9941 / JCM 11954 / NBRC 16129 / PRD-1): allB, Allantoinase (Q1AS71; by sequence model)
- Saccharomyces cerevisiae (strain ATCC 204508 / S288c) (Baker's yeast): DAL1, Allantoinase (P32375; physiological direction left-to-right; curator inference; PMID:1803816)
- Salmonella agona (strain SL483): allB, Allantoinase (B5EYC3; by sequence model)
- Salmonella choleraesuis (strain SC-B67): allB, Allantoinase (Q57S43; by sequence model)
- Salmonella dublin (strain CT_02021853): allB, Allantoinase (B5FLN3; by sequence model)
- Salmonella enteritidis PT4 (strain P125109): allB, Allantoinase (B5QUT6; by sequence model)
- Salmonella gallinarum (strain 287/91 / NCTC 13346): allB, Allantoinase (B5R646; by sequence model)
- Salmonella heidelberg (strain SL476): allB, Allantoinase (B4T9L5; by sequence model)
- Salmonella newport (strain SL254): allB, Allantoinase (B4SXM8; by sequence model)
- Salmonella paratyphi A (strain AKU_12601): allB, Allantoinase (B5BD11; by sequence model)
- Salmonella paratyphi A (strain ATCC 9150 / SARB42): allB, Allantoinase (Q5PCG0; by sequence model)
- Salmonella paratyphi B (strain ATCC BAA-1250 / SPB7): allB, Allantoinase (A9MW45; by sequence model)
- Salmonella typhi: allB, Allantoinase (Q8XGS6; by sequence model)
- Salmonella typhimurium (strain LT2 / SGSC1412 / ATCC 700720): allB, Allantoinase (Q7CR08; by sequence model)
- Shouchella clausii (strain KSM-K16) (Alkalihalobacillus clausii): allB, Allantoinase (Q5WBJ6; by sequence model)
- Solibacter usitatus (strain Ellin6076): allB, Allantoinase (Q02C42; by sequence model)
- Streptomyces avermitilis (strain ATCC 31267 / DSM 46492 / JCM 5070 / NBRC 14893 / NCIMB 12804 / NRRL 8165 / MA-4680): allB, Allantoinase (Q82LL4; by sequence model)
- Streptomyces coelicolor (strain ATCC BAA-471 / A3(2) / M145): allB, Allantoinase (Q9RKU5; by sequence model)

Literature: PMID:11092864, PMID:24333989, PMID:19248789
